EC 4.1.1.23: orotidine-5'-phosphate decarboxylase (part 2 of 2)

Reaction catalysed:
- orotidine 5'-phosphate + H(+) = UMP + CO2
Other names: OMPdcase; OMP decarboxylase; orotidine-5'-phosphate carboxy-lyase; orotidylic decarboxylase; UMP synthase; uridine 5'-monophosphate synthase
Comments:
- The enzyme from higher eukaryotes is identical with EC 2.4.2.10.
Class: Lyases (EC 4.-.-.-) > Carbon-carbon lyases (EC 4.1.-.-) > Carboxy-lyases (EC 4.1.1.-)
Rhea reactions: orotidine 5'-phosphate + H(+) = UMP + CO2 (RHEA:11596)
Cofactors recorded on its proteins: Mg(2+) (1)
Pathways recorded on its proteins:
- Pyrimidine metabolism; UMP biosynthesis via de novo pathway; UMP from orotate (593)

- Methylobacterium nodulans (strain LMG 21967 / CNCM I-2342 / ORS 2060): pyrF (B8IFW8)
- Methylobacterium radiotolerans (strain ATCC 27329 / DSM 1819 / JCM 2831 / NBRC 15690 / NCIMB 10815 / 0-1): pyrF (B1M7M3)
- Methylobacterium sp. (strain 4-46): pyrF (B0UL68)
- Methylococcus capsulatus (strain ATCC 33009 / NCIMB 11132 / Bath): pyrF (Q609Y2)
- Methylorubrum extorquens (strain CM4 / NCIMB 13688) (Methylobacterium extorquens): pyrF (B7KUF7)
- Methylorubrum extorquens (strain PA1) (Methylobacterium extorquens): pyrF (A9W2W3)
- Methylorubrum populi (strain ATCC BAA-705 / NCIMB 13946 / BJ001) (Methylobacterium populi): pyrF (B1ZFB1)
- Moorella thermoacetica (strain ATCC 39073 / JCM 9320): pyrF (Q2RK39)
- Mucor circinelloides f. lusitanicus (Mucor racemosus var. lusitanicus): pyrG (P32431)
- Mus musculus (Mouse): Umps (P13439)
- Mycobacterium avium (strain 104): pyrF (A0QI32)
- Mycobacterium bovis (strain ATCC BAA-935 / AF2122/97): pyrF (P0A5M7)
- Mycobacterium bovis (strain BCG / Pasteur 1173P2): pyrF (A1KIH4)
- Mycobacterium bovis (strain BCG / Tokyo 172 / ATCC 35737 / TMC 1019): pyrF (C1AN30)
- Mycobacterium leprae (strain Br4923): pyrF (B8ZUL5)
- Mycobacterium leprae (strain TN): pyrF (Q9CCR1)
- Mycobacterium marinum (strain ATCC BAA-535 / M): pyrF (B2HP45)
- Mycobacterium tuberculosis (strain ATCC 25177 / H37Ra): pyrF (A5U287)
- Mycobacterium tuberculosis (strain ATCC 25618 / H37Rv): pyrF (P9WIU3)
- Mycobacterium tuberculosis (strain CDC 1551 / Oshkosh): pyrF (P9WIU2)
- Mycobacterium ulcerans (strain Agy99): pyrF (A0PPJ3)
- Mycolicibacterium paratuberculosis (strain ATCC BAA-968 / K-10) (Mycobacterium paratuberculosis): pyrF (Q741H0)
- Mycolicibacterium smegmatis (strain ATCC 700084 / mc(2)155) (Mycobacterium smegmatis): pyrF (O08323)
- Mycolicibacterium vanbaalenii (strain DSM 7251 / JCM 13017 / BCRC 16820 / KCTC 9966 / NRRL B-24157 / PYR-1) (Mycobacterium vanbaalenii): pyrF (A1T8H2)
- Mycosarcoma maydis (Corn smut fungus) (Ustilago maydis): PYR6 (P15188)
- Myxococcus xanthus (strain DK1622): pyrF (P24220)
- Naegleria gruberi (Amoeba): UMP (Q25566)
- Natronomonas pharaonis (strain ATCC 35678 / DSM 2160 / CIP 103997 / JCM 8858 / NBRC 14720 / NCIMB 2260 / Gabara) (Halobacterium pharaonis): pyrF (Q3ISC9)
- Nautilia profundicola (strain ATCC BAA-1463 / DSM 18972 / AmH): pyrF (B9L788)
- Neisseria gonorrhoeae (strain ATCC 700825 / FA 1090): pyrF (Q5F9J2)
- Neisseria gonorrhoeae (strain NCCP11945): pyrF (B4RKA3)
- Neisseria meningitidis serogroup A / serotype 4A (strain DSM 15465 / Z2491): pyrF (Q9JV18)
- Neisseria meningitidis serogroup B (strain ATCC BAA-335 / MC58): pyrF (Q9K005)
- Neisseria meningitidis serogroup C (strain 053442): pyrF (A9M3Q3)
- Neisseria meningitidis serogroup C / serotype 2a (strain ATCC 700532 / DSM 15464 / FAM18): pyrF (A1KT74)
- Neurospora crassa (strain ATCC 24698 / 74-OR23-1A / CBS 708.71 / DSM 1257 / FGSC 987): pyr-4 (P05035)
- Nicotiana tabacum (Common tobacco): PYR5-6 (Q42942)
- Nitratidesulfovibrio vulgaris (strain ATCC 29579 / DSM 644 / CCUG 34227 / NCIMB 8303 / VKM B-1760 / Hildenborough) (Desulfovibrio vulgaris): pyrF (Q72DM8)
- Nitratidesulfovibrio vulgaris (strain DP4) (Desulfovibrio vulgaris): pyrF (A1VF83)
- Nitratidesulfovibrio vulgaris (strain DSM 19637 / Miyazaki F) (Desulfovibrio vulgaris): pyrF (B8DKC9)
- Nitratiruptor sp. (strain SB155-2): pyrF (A6Q2C1)
- Nitrobacter hamburgensis (strain DSM 10229 / NCIMB 13809 / X14): pyrF (Q1QMP2)
- Nitrobacter winogradskyi (strain ATCC 25391 / DSM 10237 / CIP 104748 / NCIMB 11846 / Nb-255): pyrF (Q3SRG9)
- Nitrosococcus oceani (strain ATCC 19707 / BCRC 17464 / JCM 30415 / NCIMB 11848 / C-107): pyrF (Q3J8N5)
- Nitrosomonas europaea (strain ATCC 19718 / CIP 103999 / KCTC 2705 / NBRC 14298): pyrF (Q82TD8)
- Nitrosomonas eutropha (strain DSM 101675 / C91 / Nm57): pyrF (Q0AIZ1)
- Nitrosospira multiformis (strain ATCC 25196 / NCIMB 11849 / C 71): pyrF (Q2Y7B1)
- Nocardioides sp. (strain ATCC BAA-499 / JS614): pyrF (A1SJF3)
- Nostoc sp. (strain PCC 7120 / SAG 25.82 / UTEX 2576): pyrFE (Q8YSY4), pyrF (P58639)
- Novosphingobium aromaticivorans (strain ATCC 700278 / DSM 12444 / CCUG 56034 / CIP 105152 / NBRC 16084 / F199): pyrF (Q2G8S2)
- Oceanobacillus iheyensis (strain DSM 14371 / CIP 107618 / JCM 11309 / KCTC 3954 / HTE831): pyrF (Q8ER36)
- Oenococcus oeni (strain ATCC BAA-331 / PSU-1): pyrF (Q04H28)
- Oleidesulfovibrio alaskensis (strain ATCC BAA-1058 / DSM 17464 / G20) (Desulfovibrio alaskensis): pyrF (Q30XT2)
- Opitutus terrae (strain DSM 11246 / JCM 15787 / PB90-1): pyrF (B1ZSC4)
- Oryza sativa subsp. japonica (Rice): UMPS1 (Q9LDN2), UMPS2 (Q8RZA1)
- Pachysolen tannophilus (Yeast): URA3 (O93864)
- Parabacteroides distasonis (strain ATCC 8503 / DSM 20701 / CIP 104284 / JCM 5825 / NCTC 11152): pyrF (A6LDS0)
- Paracidovorax citrulli (strain AAC00-1) (Acidovorax citrulli): pyrF (A1TW93)
- Paracoccidioides brasiliensis: URA3 (Q9C131)
- Paramagnetospirillum magneticum (strain ATCC 700264 / AMB-1) (Magnetospirillum magneticum): pyrF (Q2W019)
- Parasynechococcus marenigrum (strain WH8102): pyrF (Q7U8P3)
- Pasteurella multocida (strain Pm70): pyrF (Q9CMM1)
- Pectobacterium atrosepticum (strain SCRI 1043 / ATCC BAA-672) (Erwinia carotovora subsp. atroseptica): pyrF (Q6D5T3)
- Pectobacterium carotovorum subsp. carotovorum (strain PC1): pyrF (C6DK13)
- Pelobacter propionicus (strain DSM 2379 / NBRC 103807 / OttBd1): pyrF (A1APM0)
- Penicillium camemberti: pyrG (Q7Z8L4)
- Penicillium chrysogenum (Penicillium notatum): pyrG (P09463)
- Penicillium nalgiovense: pyrG (Q8J269)
- Petasospora fabianii (Yeast) (Hansenula fabianii): URA3 (P79075)
- Petrotoga mobilis (strain DSM 10674 / SJ95): pyrF (A9BJH6)
- Phocaeicola vulgatus (strain ATCC 8482 / DSM 1447 / JCM 5826 / CCUG 4940 / NBRC 14291 / NCTC 11154) (Bacteroides vulgatus): pyrF (A6KWL1)
- Photobacterium profundum (strain SS9): pyrF (Q6LPE7)
- Photorhabdus laumondii subsp. laumondii (strain DSM 15139 / CIP 105565 / TT01) (Photorhabdus luminescens subsp. laumondii): pyrF (Q7N4C1)
- Phycomyces blakesleeanus (strain ATCC 8743b / DSM 1359 / FGSC 10004 / NBRC 33097 / NRRL 1555): pyrG (P21593)
- Pichia angusta (Yeast) (Hansenula polymorpha): URA3 (Q06375)
- Pichia kudriavzevii (Yeast) (Issatchenkia orientalis): URA3 (Q6IUR4)
- Polaromonas naphthalenivorans (strain CJ2): pyrF (A1VU11)
- Pongo abelii (Sumatran orangutan) (Pongo pygmaeus abelii): UMPS (Q5R514)
- Porphyromonas gingivalis (strain ATCC 33277 / DSM 20709 / CIP 103683 / JCM 12257 / NCTC 11834 / 2561): pyrF (B2RME4)
- Porphyromonas gingivalis (strain ATCC BAA-308 / W83): pyrF (Q7MXT6)
- Prochlorococcus marinus (strain AS9601): pyrF (A2BSQ0)
- Prochlorococcus marinus (strain MIT 9211): pyrF (A9BBV1)
- Prochlorococcus marinus (strain MIT 9215): pyrF (A8G6D9)
- Prochlorococcus marinus (strain MIT 9301): pyrF (A3PEG2)
- Prochlorococcus marinus (strain MIT 9312): pyrF (Q319F9)
- Prochlorococcus marinus (strain MIT 9313): pyrF (Q7V5Y2)
- Prochlorococcus marinus (strain MIT 9515): pyrF (A2BY35)
- Prochlorococcus marinus (strain NATL1A): pyrF (A2C4A1)
- Prochlorococcus marinus (strain NATL2A): pyrF (Q46JD8)
- Prochlorococcus marinus (strain SARG / CCMP1375 / SS120): pyrF (Q7VAP8)
- Prochlorococcus marinus subsp. pastoris (strain CCMP1986 / NIES-2087 / MED4): pyrF (Q7V0D8)
- Proteus mirabilis (strain HI4320): pyrF (B4EW04)
- Pseudoalteromonas atlantica (strain T6c / ATCC BAA-1087): pyrF (Q15T09)
- Pseudoalteromonas translucida (strain TAC 125): pyrF (Q3IGA7)
- Pseudomonas aeruginosa (strain ATCC 15692 / DSM 22644 / CIP 104116 / JCM 14847 / LMG 12228 / 1C / PRS 101 / PAO1): pyrF (Q59654)
- Pseudomonas aeruginosa (strain LESB58): pyrF (B7V800)
- Pseudomonas aeruginosa (strain UCBPP-PA14): pyrF (Q02P38)
- Pseudomonas entomophila (strain DSM 28517 / CCUG 61470 / CECT 7985 / L48): pyrF (Q1ID82)
- Pseudomonas fluorescens (strain ATCC BAA-477 / NRRL B-23932 / Pf-5): pyrF (Q4KFV3)
- Pseudomonas fluorescens (strain Pf0-1): pyrF (Q3K8H1)
- Pseudomonas fluorescens (strain SBW25): pyrF (C3K758)
- Pseudomonas paraeruginosa (strain DSM 24068 / PA7) (Pseudomonas aeruginosa (strain PA7)): pyrF (A6V3L5)
- Pseudomonas putida (strain ATCC 47054 / DSM 6125 / CFBP 8728 / NCIMB 11950 / KT2440): pyrF (Q88LW2)
- Pseudomonas putida (strain ATCC 700007 / DSM 6899 / JCM 31910 / BCRC 17059 / LMG 24140 / F1): pyrF (A5W7B0)
- Pseudomonas putida (strain GB-1): pyrF (B0KUJ6)
- Pseudomonas putida (strain W619): pyrF (B1J5Q0)
- Pseudomonas savastanoi pv. phaseolicola (strain 1448A / Race 6) (Pseudomonas syringae pv. phaseolicola (strain 1448A / Race 6)): pyrF (Q48KP5)
- Pseudomonas syringae pv. syringae (strain B728a): pyrF (Q4ZVD9)
- Pseudomonas syringae pv. tomato (strain ATCC BAA-871 / DC3000): pyrF (Q884R0)
- Psychrobacter arcticus (strain DSM 17307 / VKM B-2377 / 273-4): pyrF (Q4FRL9)
- Psychrobacter cryohalolentis (strain ATCC BAA-1226 / DSM 17306 / VKM B-2378 / K5): pyrF (Q1QA56)
- Psychromonas ingrahamii (strain DSM 17664 / CCUG 51855 / 37): pyrF (A1SYZ6)
- Pyrococcus abyssi (strain GE5 / Orsay): pyrF (Q9UZ35)
- Pyrococcus furiosus (strain ATCC 43587 / DSM 3638 / JCM 8422 / Vc1): pyrF (Q8U1U1)
- Pyrococcus horikoshii (strain ATCC 700860 / DSM 12428 / JCM 9974 / NBRC 100139 / OT-3): pyrF (O58462)
- Ralstonia nicotianae (strain ATCC BAA-1114 / GMI1000) (Ralstonia solanacearum): pyrF (P58642)
- Ralstonia pickettii (strain 12J): pyrF (B2UCD6)
- Rhizobium etli (strain ATCC 51251 / DSM 11541 / JCM 21823 / NBRC 15573 / CFN 42): pyrF (Q2KDF0)
- Rhizobium etli (strain CIAT 652): pyrF (B3PYJ5)
- Rhizobium johnstonii (strain DSM 114642 / LMG 32736 / 3841) (Rhizobium leguminosarum bv. viciae): pyrF (Q1MMI1)
- Rhizobium leguminosarum bv. trifolii (strain WSM2304): pyrF (B5ZYG6)
- Rhizobium meliloti (strain 1021) (Ensifer meliloti) (Sinorhizobium meliloti): pyrF (Q92SN8)
- Rhizobium rhizogenes (strain K84 / ATCC BAA-868) (Agrobacterium radiobacter): pyrF (B9J7M8)
- Rhizomucor pusillus: PYR4 (Q9Y720)
- Rhizopus niveus: PYR4 (P43230)
- Rhizopus oryzae (Mucormycosis agent) (Rhizopus arrhizus var. delemar): pyrG (Q71HN5)
- Rhodopirellula baltica (strain DSM 10527 / NCIMB 13988 / SH1): pyrF (Q7UIA4)
- Rhodopseudomonas palustris (strain ATCC BAA-98 / CGA009): pyrF (Q6NCY0)
- Rhodopseudomonas palustris (strain BisA53): pyrF (Q07UT0)
- Rhodopseudomonas palustris (strain BisB18): pyrF (Q21CH8)
- Rhodopseudomonas palustris (strain BisB5): pyrF (Q13E64)
- Rhodopseudomonas palustris (strain HaA2): pyrF (Q2J316)
- Rhodopseudomonas palustris (strain TIE-1): pyrF (B3Q976)
- Rhodospirillum rubrum (strain ATCC 11170 / ATH 1.1.1 / DSM 467 / LMG 4362 / NCIMB 8255 / S1): pyrF (Q2RNS7)
- Roseiflexus castenholzii (strain DSM 13941 / HLO8): pyrF (A7NS27)
- Roseiflexus sp. (strain RS-1): pyrF (A5UPS3)
- Ruegeria pomeroyi (strain ATCC 700808 / DSM 15171 / DSS-3) (Silicibacter pomeroyi): pyrF (Q5LND3)
- Saccharolobus solfataricus (strain ATCC 35092 / DSM 1617 / JCM 11322 / P2) (Sulfolobus solfataricus): pyrF (Q9UX10)
- Saccharomyces cerevisiae (strain ATCC 204508 / S288c) (Baker's yeast): URA3 (P03962)
- Saccharomycopsis fibuligera (Yeast): URA3 (Q9UVZ5)
- Saccharophagus degradans (strain 2-40 / ATCC 43961 / DSM 17024): pyrF (Q21IS8)
- Salinispora arenicola (strain CNS-205): pyrF (A8LY20)
- Salinispora tropica (strain ATCC BAA-916 / DSM 44818 / JCM 13857 / NBRC 105044 / CNB-440): pyrF (A4X621)
- Salmonella agona (strain SL483): pyrF (B5F565)
- Salmonella choleraesuis (strain SC-B67): pyrF (Q57NV3)
- Salmonella enteritidis PT4 (strain P125109): pyrF (B5R486)
- Salmonella gallinarum (strain 287/91 / NCTC 13346): pyrF (B5R6P3)
- Salmonella newport (strain SL254): pyrF (B4T6V0)
- Salmonella paratyphi A (strain AKU_12601): pyrF (B5BID8)
- Salmonella paratyphi A (strain ATCC 9150 / SARB42): pyrF (Q5PD06)
- Salmonella typhi: pyrF (P58643)
- Salmonella typhimurium (strain LT2 / SGSC1412 / ATCC 700720): pyrF (P07691)
- Scheffersomyces stipitis (strain ATCC 58785 / CBS 6054 / NBRC 10063 / NRRL Y-11545) (Yeast) (Pichia stipitis): URA3 (P49434)
- Schizophyllum commune (Split gill fungus): URA1 (P14964)
- Schizosaccharomyces pombe (strain 972 / ATCC 24843) (Fission yeast): ura4 (P14965)
- Shewanella oneidensis (strain ATCC 700550 / JCM 31522 / CIP 106686 / LMG 19005 / NCIMB 14063 / MR-1): pyrF (Q8EEI4)
- Shewanella sediminis (strain HAW-EB3): pyrF (A8FVN0)
- Shigella boydii serotype 18 (strain CDC 3083-94 / BS512): pyrF (B2U0H4)
- Shigella boydii serotype 4 (strain Sb227): pyrF (Q31ZX5)
- Shigella dysenteriae serotype 1 (strain Sd197): pyrF (Q32GQ2)
- Shigella flexneri: pyrF (Q83RM1)
- Shigella flexneri serotype 5b (strain 8401): pyrF (Q0T5B6)
- Shigella sonnei (strain Ss046): pyrF (Q3Z131)
- Shouchella clausii (strain KSM-K16) (Alkalihalobacillus clausii): pyrF (Q5WFJ5)
- Sinorhizobium fredii (strain HH103): pyrF (Q9EYV3)
- Sinorhizobium medicae (strain WSM419) (Ensifer medicae): pyrF (A6UFC6)
- Sodalis glossinidius (strain morsitans): pyrF (Q2NT36)
- Solorina crocea (Orange chocolate chip lichen) (Lichen croceus): PYRG (Q9HF68)
- Sordaria macrospora (strain ATCC MYA-333 / DSM 997 / K(L3346) / K-hell): URA3 (P78748)
- Sphingopyxis alaskensis (strain DSM 13593 / LMG 18877 / RB2256) (Sphingomonas alaskensis): pyrF (Q1GU89)
- Staphylococcus aureus (strain COL): pyrF (Q5HGM8)
- Staphylococcus aureus (strain MRSA252): pyrF (Q6GHN1)
- Staphylococcus aureus (strain MSSA476): pyrF (Q6GA09)
- Staphylococcus aureus (strain MW2): pyrF (P65596)
- Staphylococcus aureus (strain Mu3 / ATCC 700698): pyrF (A7X1F5)
- Staphylococcus aureus (strain Mu50 / ATCC 700699): pyrF (P65595)
- Staphylococcus aureus (strain N315): pyrF (P99145)
- Staphylococcus aureus (strain NCTC 8325 / PS 47): pyrF (Q2FZ71)
- Staphylococcus aureus (strain Newman): pyrF (A6QGA5)
- Staphylococcus aureus (strain USA300): pyrF (Q2FHN4)
- Staphylococcus aureus (strain bovine RF122 / ET3-1): pyrF (Q2YXG4)
- Staphylococcus epidermidis (strain ATCC 12228 / FDA PCI 1200): pyrF (Q8CPJ3)
- Staphylococcus epidermidis (strain ATCC 35984 / DSM 28319 / BCRC 17069 / CCUG 31568 / BM 3577 / RP62A): pyrF (Q5HPY7)
- Staphylococcus haemolyticus (strain JCSC1435): pyrF (Q4L5Q6)
- Staphylococcus saprophyticus subsp. saprophyticus (strain ATCC 15305 / DSM 20229 / NCIMB 8711 / NCTC 7292 / S-41): pyrF (Q49WY5)
- Stenotrophomonas maltophilia (strain K279a): pyrF (B2FU58)
- Stenotrophomonas maltophilia (strain R551-3): pyrF (B4SRN9)
- Streptococcus agalactiae serotype III (strain NEM316): pyrF (Q8E5F0)
- Streptococcus agalactiae serotype Ia (strain ATCC 27591 / A909 / CDC SS700): pyrF (Q3K145)
- Streptococcus agalactiae serotype V (strain ATCC BAA-611 / 2603 V/R): pyrF (Q8DZQ2)
- Streptococcus equi subsp. equi (strain 4047): pyrF (C0M7X0)
- Streptococcus equi subsp. zooepidemicus (strain H70): pyrF (C0ME50)
- Streptococcus equi subsp. zooepidemicus (strain MGCS10565): pyrF (B4U3E1)
- Streptococcus gordonii (strain Challis / ATCC 35105 / BCRC 15272 / CH1 / DL1 / V288): pyrF (A8AXM8)
- Streptococcus mutans serotype c (strain ATCC 700610 / UA159): pyrF (Q8DTV1)
- Streptococcus pneumoniae (strain 70585): pyrF (C1C651)
- Streptococcus pneumoniae (strain ATCC 700669 / Spain 23F-1): pyrF (B8ZMZ9)
- Streptococcus pneumoniae (strain ATCC BAA-255 / R6): pyrF (Q8DQL6)
- Streptococcus pneumoniae (strain CGSP14): pyrF (B2IN86)
- Streptococcus pneumoniae (strain Hungary19A-6): pyrF (B1IAM6)
- Streptococcus pneumoniae (strain JJA): pyrF (C1CD54)
- Streptococcus pneumoniae (strain P1031): pyrF (C1CJF5)
- Streptococcus pneumoniae (strain Taiwan19F-14): pyrF (C1CQG7)
- Streptococcus pneumoniae serotype 19F (strain G54): pyrF (B5E301)
- Streptococcus pneumoniae serotype 2 (strain D39 / NCTC 7466): pyrF (Q04LJ3)
- Streptococcus pneumoniae serotype 4 (strain ATCC BAA-334 / TIGR4): pyrF (P0CB75)
- Streptococcus pyogenes serotype M1: pyrF (Q9A077)
- Streptococcus pyogenes serotype M12 (strain MGAS2096): pyrF (Q1JC81)
- Streptococcus pyogenes serotype M12 (strain MGAS9429): pyrF (Q1JM65)
- Streptococcus pyogenes serotype M18 (strain MGAS8232): pyrF (Q8P1C0)
- Streptococcus pyogenes serotype M2 (strain MGAS10270): pyrF (Q1JHB0)
- Streptococcus pyogenes serotype M28 (strain MGAS6180): pyrF (Q48U10)
- Streptococcus pyogenes serotype M3 (strain ATCC BAA-595 / MGAS315): pyrF (P0DC80)
- Streptococcus pyogenes serotype M3 (strain SSI-1): pyrF (P0DC81)
- Streptococcus pyogenes serotype M4 (strain MGAS10750): pyrF (Q1J729)
- Streptococcus pyogenes serotype M49 (strain NZ131): pyrF (B5XL15)
- Streptococcus pyogenes serotype M5 (strain Manfredo): pyrF (A2RF05)
- Streptococcus pyogenes serotype M6 (strain ATCC BAA-946 / MGAS10394): pyrF (Q5XCK8)
- Streptococcus sanguinis (strain SK36): pyrF (A3CN89)
- Streptococcus suis (strain 05ZYH33): pyrF (A4VV36)
- Streptococcus suis (strain 98HAH33): pyrF (A4W1D9)
- Streptococcus thermophilus (strain ATCC BAA-250 / LMG 18311): pyrF (Q5M4I0)
- Streptococcus thermophilus (strain ATCC BAA-491 / LMD-9): pyrF (Q03KS6)
- Streptococcus thermophilus (strain CNRZ 1066): pyrF (Q5LZW9)
- Streptococcus uberis (strain ATCC BAA-854 / 0140J): pyrF (B9DUH9)
- Streptomyces coelicolor (strain ATCC BAA-471 / A3(2) / M145): pyrF (Q9KXR8)
- Sulfurihydrogenibium sp. (strain YO3AOP1): pyrF (B2V790)
- Sulfurimonas denitrificans (strain ATCC 33889 / DSM 1251) (Thiomicrospira denitrificans (strain ATCC 33889 / DSM 1251)): pyrF (Q30QK7)
- Sulfurisphaera tokodaii (strain DSM 16993 / JCM 10545 / NBRC 100140 / 7) (Sulfolobus tokodaii): pyrF (Q970X0)
- Sulfurovum sp. (strain NBC37-1): pyrF (A6Q826)
- Synechococcus elongatus (strain ATCC 33912 / PCC 7942 / FACHB-805) (Anacystis nidulans R2): pyrF (Q31K20)
- Synechococcus sp. (strain ATCC 27144 / PCC 6301 / SAUG 1402/1) (Anacystis nidulans): pyrF (Q5N1T9)
- Synechococcus sp. (strain CC9311): pyrF (Q0I824)
- Synechococcus sp. (strain CC9605): pyrF (Q3AHU2)
- Synechococcus sp. (strain CC9902): pyrF (Q3AZD9)
- Synechococcus sp. (strain JA-2-3B'a(2-13)) (Cyanobacteria bacterium Yellowstone B-Prime): pyrF (Q2JPF1)
- Synechococcus sp. (strain JA-3-3Ab) (Cyanobacteria bacterium Yellowstone A-Prime): pyrF (Q2JTW6)
- Synechococcus sp. (strain WH7803): pyrF (A5GN53)
- Synechocystis sp. (strain ATCC 27184 / PCC 6803 / Kazusa): pyrF (P73761)
- Syntrophomonas wolfei subsp. wolfei (strain DSM 2245B / Goettingen): pyrF (Q0AXG7)
- Syntrophotalea carbinolica (strain DSM 2380 / NBRC 103641 / GraBd1) (Pelobacter carbinolicus): pyrF (Q3A6R4)
- Syntrophus aciditrophicus (strain SB): pyrF (Q2LQ82)
- Teredinibacter turnerae (strain ATCC 39867 / T7901): pyrF (C5BSJ7)
- Thermoanaerobacter pseudethanolicus (strain ATCC 33223 / 39E) (Clostridium thermohydrosulfuricum): pyrF (B0KA34)
- Thermoanaerobacter sp. (strain X514): pyrF (B0K2E7)
- Thermobifida fusca (strain YX): pyrF (Q47R19)
- Thermococcus kodakarensis (strain ATCC BAA-918 / JCM 12380 / KOD1) (Pyrococcus kodakaraensis (strain KOD1)): pyrF (Q5JDB0)
- Thermomicrobium roseum (strain ATCC 27502 / DSM 5159 / P-2): pyrF (B9L1A9)
- Thermoplasma acidophilum (strain ATCC 25905 / DSM 1728 / JCM 9062 / NBRC 15155 / AMRC-C165): pyrF (O74110)
- Thermoplasma volcanium (strain ATCC 51530 / DSM 4299 / JCM 9571 / NBRC 15438 / GSS1): pyrF (Q97CS3)
- Thermosynechococcus vestitus (strain NIES-2133 / IAM M-273 / BP-1): pyrF (Q8DLT3)
- Thermotoga maritima (strain ATCC 43589 / DSM 3109 / JCM 10099 / NBRC 100826 / MSB8): pyrF (Q9WYG7)
- Thermus thermophilus (strain ATCC BAA-163 / DSM 7039 / HB27): pyrF (P96076)
- Thiobacillus denitrificans (strain ATCC 25259 / T1): pyrF (Q3SK77)
- Tolumonas auensis (strain DSM 9187 / NBRC 110442 / TA 4): pyrF (C4LEZ7)
- Torulaspora delbrueckii (Yeast) (Candida colliculosa): URA3 (Q8J0E6)
- Trichlorobacter lovleyi (strain ATCC BAA-1151 / DSM 17278 / SZ) (Geobacter lovleyi): pyrF (B3E1T2)
- Trichoderma atroviride (Hypocrea atroviridis): pyr4 (Q12709)
- Trichoderma reesei (Filamentous fungus) (Hypocrea jecorina): ura3 (P21594)
- Trichodesmium erythraeum (strain IMS101): pyrF (Q119B9)
- Trichormus variabilis (strain ATCC 29413 / PCC 7937) (Anabaena variabilis): pyrF (Q3MEN8)
- Variovorax paradoxus (strain S110): pyrF (C5CQB2)
- Verminephrobacter eiseniae (strain EF01-2): pyrF (A1WGU4)
- Vibrio atlanticus (strain LGP32) (Vibrio splendidus (strain Mel32)): pyrF (B7VH29)
- Vibrio campbellii (strain ATCC BAA-1116): pyrF (A7MUN7)
- Vibrio cholerae serotype O1 (strain ATCC 39315 / El Tor Inaba N16961): pyrF (Q9KQT7)
- Vibrio cholerae serotype O1 (strain ATCC 39541 / Classical Ogawa 395 / O395): pyrF (A5F6Y1)
- Vibrio cholerae serotype O1 (strain M66-2): pyrF (C3LNL5)
- Vibrio parahaemolyticus serotype O3:K6 (strain RIMD 2210633): pyrF (Q87N49)
- Vibrio vulnificus (strain CMCP6): pyrF (Q8D8J6)
- Vibrio vulnificus (strain YJ016): pyrF (Q7MLX2)
- Wickerhamomyces anomalus (Yeast) (Hansenula anomala): URA3 (P78724)
- Wigglesworthia glossinidia brevipalpis: pyrF (Q8D2J1)
- Williopsis jadinii (Torula yeast) (Cyberlindnera jadinii): URA3 (O94127)
- Wolbachia pipientis subsp. Culex pipiens (strain wPip): pyrF (B3CN77)
- Wolbachia sp. subsp. Brugia malayi (strain TRS): pyrF (Q5GRJ9)
- Wolinella succinogenes (strain ATCC 29543 / DSM 1740 / CCUG 13145 / JCM 31913 / LMG 7466 / NCTC 11488 / FDC 602W) (Vibrio succinogenes): pyrF (Q7MAE8)
- Xanthomonas campestris pv. campestris (strain 8004): pyrF (Q4UNV9)
- Xanthomonas campestris pv. campestris (strain ATCC 33913 / DSM 3586 / NCPPB 528 / LMG 568 / P 25): pyrF (Q8P3D7)
- Xanthomonas campestris pv. campestris (strain B100): pyrF (B0RZ30)
- Xanthomonas citri pv. citri (strain 306): pyrF (Q8PER4)
- Xanthomonas euvesicatoria pv. vesicatoria (strain 85-10) (Xanthomonas campestris pv. vesicatoria): pyrF (Q3BMA4)
- Xanthomonas oryzae pv. oryzae (strain KACC10331 / KXO85): pyrF (Q5H6B9)
- Xanthomonas oryzae pv. oryzae (strain MAFF 311018): pyrF (Q2P8Z6)
- Xanthomonas oryzae pv. oryzae (strain PXO99A): pyrF (B2SHJ1)
- Xylella fastidiosa (strain 9a5c): pyrF (Q9PHB0)
- Xylella fastidiosa (strain M12): pyrF (B0U1D6)
- Xylella fastidiosa (strain M23): pyrF (B2I656)
- Xylella fastidiosa (strain Temecula1 / ATCC 700964): pyrF (Q87FA3)
- Yarrowia lipolytica (strain CLIB 122 / E 150) (Yeast) (Candida lipolytica): URA3 (Q12724)
- Yersinia enterocolitica serotype O:8 / biotype 1B (strain NCTC 13174 / 8081): pyrF (A1JM26)
- Yersinia pestis: pyrF (P58644)
- Yersinia pestis (strain Pestoides F): pyrF (A4TJ45)
- Yersinia pestis bv. Antiqua (strain Angola): pyrF (A9R8T1)
- Yersinia pestis bv. Antiqua (strain Antiqua): pyrF (Q1C7L9)
- Yersinia pestis bv. Antiqua (strain Nepal516): pyrF (Q1CJ05)
- Yersinia pseudotuberculosis serotype I (strain IP32953): pyrF (Q66AI1)
- Yersinia pseudotuberculosis serotype IB (strain PB1/+): pyrF (B2K4I4)
- Yersinia pseudotuberculosis serotype O:1b (strain IP 31758): pyrF (A7FI10)
- Yersinia pseudotuberculosis serotype O:3 (strain YPIII): pyrF (B1JKQ0)
- Zygosaccharomyces bailii: URA3 (Q9HFX0)
